Automatic matches of the figure's words to Homo sapiens gene names (unchecked): BAK1, CUL1, SKP1, CERK, RP6

Caption: Illustration of bacterial effectors that manipulate the plant ubiquitination pathway. The action of effectors delivered from Gram-negative bacteria into the plant cell cytoplasm through the T3SS or T4SS is depicted. The effectors exert their action by acting as E3 ubiquitin ligase with domains RING/U-box or F-box of SCF or NEL, SUMO or cysteine protease, that binds with proteasome subunit and interfere with signaling pathway. (A) The P. syringae T3E AvrPtoB has U-box/RING- E3 ubiquitin ligase activity that mimics plant E3. It has both kinase and E3 ligase activity that enable functions in the ubiquitination and degradation of PRRs (FLS2, BAK, CERK, EFR) and R proteins (Pto, Fen, Prf). This prevents the downstream MAPK cascade and inhibits PTI and degradation of R protein that leads to prevention of ETI. HopZ4 acts on the 26S proteasome subunit component Rpt6 and thereby preventing SA-mediated defense. (B) The R. solanacearum has GALA protein that has LRR and an F-box domain that mimic plant E3, thereby promoting disease. (C) A. tumefaciens VirF has F-box domain and it mimics SCF E3 ligase that targets the VIP1 and VirE2 proteolysis thereby enabling integration of the DNA to promote crown gall. (D) The Rhizobium sp. NopM is a NEL family E3 and it reduce the ROS production and NopT effector induces PCD. (E) The Xanthomonas sp. harbors many effectors that has been characterized from few species. The T3E XopP from Xoo has RING/U-box domain with E3 activity. XcvXopD has SUMO protease activity that promotes senescence in plants, XccXopD alters host components RGA and interferes with signaling to promote infection. Similarly, Xcv AvrXv4 possess SUMO protease activity, Xcv 85–10 XopI with F-box domain was identified, and XcvXopL with NEL domain effector and E3 activity has been reported.
Paper: Bacterial effectors mimicking ubiquitin-proteasome pathway tweak plant immunity. Priyadharshini Ramachandran, et al. Microbiol Res. ;250:126810-126810. PMC9523578, F3
Pathway figure: Bacterial effectors mimicking ubiquitin-proteasome pathway tweak plant immunity
